One subsystem of iECDH10B_1368, a genome-scale metabolic model of Escherichia coli str. K-12 substr. DH10B: 12 reactions and 14 genes.

1. Glucose 6-phosphate dehydrogenase, EC 1.1.1.363, 1.1.1.49
   D-Glucose 6-phosphate + NADP+ <-> 6-phospho-D-glucono-1,5-lactone + H+ + NADPH  (cytosol)
   Genes: zwf
   Rhea 15842, 15843; KEGG R00835; MetaNetX MNXR99907

2. 6-phosphogluconolactonase, EC 3.1.1.31
   6-phospho-D-glucono-1,5-lactone + H2O -> 6-Phospho-D-gluconate + H+  (cytosol)
   Genes: pgl
   Rhea 12559, 12556; KEGG R02035; MetaNetX MNXR102539

3. 6-phosphogluconate dehydratase, EC 4.2.1.12
   6-Phospho-D-gluconate -> 2-Dehydro-3-deoxy-D-gluconate 6-phosphate + H2O  (cytosol)
   Genes: edd
   Rhea 17280, 17278; KEGG R02036; MetaNetX MNXR97898

4. 2-dehydro-3-deoxy-phosphogluconate aldolase, EC 4.1.2.14, 4.1.2.55
   2-Dehydro-3-deoxy-D-gluconate 6-phosphate -> Glyceraldehyde 3-phosphate + Pyruvate  (cytosol)
   Genes: eda
   Rhea 17092, 17091; KEGG R05605; MetaNetX MNXR97897

5. Transaldolase, EC 2.2.1.2
   Glyceraldehyde 3-phosphate + Sedoheptulose 7-phosphate <-> D-Erythrose 4-phosphate + D-Fructose 6-phosphate  (cytosol)
   Genes: talA or talB
   Rhea 17056, 17055; KEGG R01827; MetaNetX MNXR104715

6. Sedoheptulose 1,7-bisphosphate D-glyceraldehyde-3-phosphate-lyase, EC 4.1.2.13
   Sedoheptulose 1,7-bisphosphate <-> Dihydroxyacetone phosphate + D-Erythrose 4-phosphate  (cytosol)
   Genes: fbaA
   Rhea 30167, 30170; KEGG R01829; MetaNetX MNXR99461

7. Transketolase, EC 2.2.1.1
   D-Erythrose 4-phosphate + D-Xylulose 5-phosphate <-> D-Fructose 6-phosphate + Glyceraldehyde 3-phosphate  (cytosol)
   Genes: tktB
   Rhea 27627, 27628; KEGG R01830; MetaNetX MNXR104869

8. Transketolase, EC 2.2.1.1
   Alpha-D-Ribose 5-phosphate + D-Xylulose 5-phosphate <-> Glyceraldehyde 3-phosphate + Sedoheptulose 7-phosphate  (cytosol)
   Genes: tktB
   MetaNetX MNXR104868

9. Phosphofructokinase (s7p), EC 2.7.1.11
   ATP + Sedoheptulose 7-phosphate -> ADP + H+ + Sedoheptulose 1,7-bisphosphate  (cytosol)
   Genes: pfkA
   Rhea 31445, 31446; KEGG R01843; MetaNetX MNXR102510

10. Phosphogluconate dehydrogenase, EC 1.1.1.44, 1.1.1.351
   6-Phospho-D-gluconate + NADP+ -> CO2 + NADPH + D-Ribulose 5-phosphate  (cytosol)
   Genes: gnd
   Rhea 10116, 10117; KEGG R01528; MetaNetX MNXR100389

11. Ribulose 5-phosphate 3-epimerase, EC 5.1.3.1
   D-Ribulose 5-phosphate <-> D-Xylulose 5-phosphate  (cytosol)
   Genes: sgcE or rpe
   Rhea 13677, 13680; KEGG R01529; MetaNetX MNXR104083

12. Ribose-5-phosphate isomerase, EC 5.3.1.6
   Alpha-D-Ribose 5-phosphate <-> D-Ribulose 5-phosphate  (cytosol)
   Genes: rpiA or rpiB
   MetaNetX MNXR104084

Subsystem: Pentose Phosphate Pathway